# Neuropeptide S receptor (gene NPSR1, UniProt Q6W5P4, HMDBP02381, locus 7p14.3); also called G-protein coupled receptor 154, G-protein coupled receptor PGR14, G-protein coupled receptor for asthma susceptibility

Organism: Homo sapiens
Type: enzyme
Location: Isoform 9:Cytoplasm
General function: Involved in G-protein coupled receptor protein signaling pathway
Specific function: May be active in signaling pathway in an autocrine or paracrine fashion in several tissues. Receptor for neuropeptide S, it may mediate its action, such as inhibitory effects, on cell growth. Involved in pathogenesis of asthma and other IgE-mediated diseases
Domains: 7tm_1 (PF00001)

## Associated metabolites
Vasopressin; Trifluoroacetic acid (PMID 10913255, 11961111, 12826849)

## Gene Ontology
Component: cell part; integral to membrane; intrinsic to membrane; membrane part
Function: peptide receptor activity; peptide receptor activity, g-protein coupled; vasopressin receptor activity; molecular transducer activity; signal transducer activity; receptor activity
Process: g-protein coupled receptor protein signaling pathway; signaling; signaling pathway; cell surface receptor linked signaling pathway

## References
PMID 14702039, PMID 15489334, PMID 15073379, PMID 15947423, PMID 15710598, PMID 15764725